A KEGG ortholog group

[Functional classification]
  KEGG Orthology (KO) > Brite Hierarchies > Viral protein families > Viral proteins
  Enzymes > 2. Transferases > 2.7  Transferring phosphorus-containing groups > 2.7.7  Nucleotidyltransferases > 2.7.7.6  DNA-directed RNA polymerase
  Viral proteins > dsDNA viruses > Autographa californica nuclear polyhedrosis virus

This ortholog is Baculoviridae probable DNA-directed RNA polymerase catalytic subunit.
KEGG ortholog K26135
Symbol: LEF-8
EC: 2.7.7.6

[Cross-references]
  GO: 0003899

[References]
  Passarelli AL et al. A baculovirus gene involved in late gene expression predicts a large polypeptide with a conserved motif of RNA polymerases. J Virol 68:4673-8 (1994) PMID:8207843
